RHEA:84059: aflatoxin B1 dialdehyde + NADPH + H(+) = aflatoxin B1 C(8)-monoaldehyde + NADP(+)

Left side:
- aflatoxin B1 dialdehyde [aflatoxin B1 dialdehyde(1−)]: CHEBI:133967; formula C17H13O8, charge -1; SMILES COc1cc([O-])c(C(C=O)C(O)C=O)c2oc(=O)c3c(c12)CCC3=O
- NADPH [NADPH(4−)]: CHEBI:57783; formula C21H26N7O17P3, charge -4; SMILES NC(=O)C1=CN([C@@H]2O[C@H](COP(=O)([O-])OP(=O)([O-])OC[C@H]3O[C@@H](n4cnc5c(N)ncnc54)[C@H](OP(=O)([O-])[O-])[C@@H]3O)[C@@H](O)[C@H]2O)C=CC1
- H(+) [hydron]: CHEBI:15378; formula H, charge 1; SMILES [H+]
Right side:
- aflatoxin B1 C(8)-monoaldehyde [aflatoxin B1 C8-monoaldehyde(1−)]: CHEBI:233588; formula C17H15O8, charge -1; SMILES COc1cc([O-])c(C(CO)C(O)C=O)c2oc(=O)c3c(c12)CCC3=O
- NADP(+) [NADP(3−)]: CHEBI:58349; formula C21H25N7O17P3, charge -3; SMILES NC(=O)c1ccc[n+]([C@@H]2O[C@H](COP(=O)([O-])OP(=O)([O-])OC[C@H]3O[C@@H](n4cnc5c(N)ncnc54)[C@H](OP(=O)([O-])[O-])[C@@H]3O)[C@@H](O)[C@H]2O)c1
Reaction SMILES (left to right): [H]C(=O)C(O)C(C([H])=O)C1=C2OC(=O)C3=C(CCC3=O)C2=C(OC)C=C1[O-].NC(=O)C1=CN([C@@H]2O[C@H](COP(=O)([O-])OP(=O)([O-])OC[C@H]3O[C@@H](N4C=NC5=C4N=CN=C5N)[C@H](OP(=O)([O-])[O-])[C@@H]3O)[C@@H](O)[C@H]2O)C=CC1.[H+]>>[H]C(=O)C(O)C(CO)C1=C2OC(=O)C3=C(CCC3=O)C2=C(OC)C=C1[O-].NC(=O)C1=CC=C[N+]([C@@H]2O[C@H](COP(=O)([O-])OP(=O)([O-])OC[C@H]3O[C@@H](N4C=NC5=C4N=CN=C5N)[C@H](OP(=O)([O-])[O-])[C@@H]3O)[C@@H](O)[C@H]2O)=C1
Status: approved, chemically balanced.
Gene Ontology function: GO:0008106 alcohol dehydrogenase (NADP+) activity
Cross-references: KEGG R09412
Specific form of: a primary alcohol + NADP(+) = an aldehyde + NADPH + H(+) (RHEA:15937)

Enzymes curated in Swiss-Prot (2 proteins, 2 organisms):
- Homo sapiens (Human): AKR7A3, Aldo-keto reductase family 7 member A3 (O95154; physiological direction left-to-right; experimental; PMID:11409944)
- Rattus norvegicus (Rat): Akr7a3, Aldo-keto reductase family 7 member A3 (P38918; physiological direction left-to-right; experimental; PMID:11409944)

Literature: PMID:11409944
